Type: synthetic organic

Targets:
- V-set immunoregulatory receptor [VSIR] (inhibitor, inhibition; pIC50 6.6; human; PMID 39731560)
- programmed cell death 1 ligand 1 (inhibitor, inhibition; pIC50 6.8; human; PMID 39731560)

Ligand: PD-L1/VISTA dual inhibitor P17